Organism: Homo sapiens
Source: miRTarBase
Content: experimentally tested microRNA to target interactions; genes are those of the organism named

Weak evidence from HITS-CLIP, PMID 23313552 (4):
FZD2, HYCC2, KLF10, PUM1

Weak evidence from HITS-CLIP, PMID 23824327 (4):
DDHD1 KLHL3 SERPINC1 TIPRL

Weak evidence from PAR-CLIP, HITS-CLIP, PMID 21572407 (1):
TRIM42

Weak evidence from PAR-CLIP, PMID 20371350 (3):
ARID1A RPL37 SOX4

Weak evidence from PAR-CLIP, PMID 21572407 (7):
- AHI1 (Abelson helper integration site 1)
- ASB16 (ankyrin repeat and SOCS box containing 16)
- BBS5 (Bardet-Biedl syndrome 5)
- HSBP1 (heat shock factor binding protein 1)
- IRF2BP2 (interferon regulatory factor 2 binding protein 2)
- MARCHF9 (membrane associated ring-CH-type finger 9)
- PCMTD1 (protein-L-isoaspartate (D-aspartate) O-methyltransferase domain containing 1)

Weak evidence from PAR-CLIP, PMID 22012620 (5):
- ARL8B (ARF like GTPase 8B)
- CNBP (CCHC-type zinc finger nucleic acid binding protein)
- PDE4DIP (phosphodiesterase 4D interacting protein)
- TMPRSS12 (transmembrane serine protease 12)
- ZNF527 (zinc finger protein 527)

Weak evidence from PAR-CLIP, PMID 23446348 (2):
- MRPL51 (mitochondrial ribosomal protein L51)
- RBM33 (RNA binding motif protein 33)

Weak evidence from PAR-CLIP, PMID 23592263 (3):
PGAM4, GABARAP, PDZD8

Weak evidence from PAR-CLIP, PMID 26701625 (1):
KLHL36

Weak evidence from PAR-CLIP, PMID 27292025 (1):
- FREM1 (FRAS1 related extracellular matrix 1)

microRNA: hsa-miR-3618
